EC 2.4.2.8: hypoxanthine phosphoribosyltransferase (BRENDA) (part 12 of 13)

Cloning:
- DNA and amino acid sequence determination and analysis, expression in Escherichia coli strain BL21(DE3) as soluble protein; Caldanaerobacter subterraneus subsp. tengcongensis [Chen 2003]
- DNA and amino acid sequence determination and analysis, functional expression in Escherichia coli BL21(DE3); Leishmania tarentolae [Monzani 2002]
- DNA sequence determination, expression in Escherichia coli; Schistosoma mansoni [Yuan 1990]
- expressed in Escherichia coli; Saccharolobus solfataricus [Hansen 2014]
- expressed in Escherichia coli strain BL21(DE3); Homo sapiens [Kalra 2007]
- expressed in Escherichia coli strain Sphi609 cells; Plasmodium falciparum [Roy 2015b]
- expressed in MN-9D cells; Homo sapiens [Ceballos-Picot 2009]
- expression as His-tagged enzyme in Escherichia coli strain BL21(DE3); Plasmodium falciparum [Mbewe 2007]
- expression in Escherichia coli; Plasmodium falciparum, Homo sapiens [Gogia 2011]
- expression of active wild-type and of mutant enzymes in Escherichia coli strain DH5alpha; Trypanosoma cruzi [Medrano 2003]
- expression of wild-type and chimeric enzymes in enzyme-deficient Escherichia coli strain, complementation study; Homo sapiens [Sujay Subbayya 2000]
- expression of wild-type and chimeric enzymes in enzyme-deficient Escherichia coli strain, complementation study, overexpression of chimeric mutant DS1; Plasmodium falciparum [Sujay Subbayya 2000]
- expression of wild-type and mutant enzyme in Escherichia coli, complementation of an enzyme-deficient Escherichia coli strain by the wild-type and mutant L44F at growth temperatures 20°C and 37°C, and at 42°C only by the wild-type enzyme; Plasmodium falciparum [Raman 2005]
- expression of wild-type and mutant enzyme in Escherichia coli, functional complementation study; Plasmodium falciparum [Raman 2004]
- expression of wild-type and mutant enzymes in Escherichia coli; Trypanosoma cruzi [Butterworth 2004]
- expression of wild-type and mutant enzymes in Escherichia coli, functional complementation study; Homo sapiens [Raman 2004]
- expression of wild-type and mutant L160I enzymes in Escherichia coli strain BL21(DE3); Caldanaerobacter subterraneus subsp. tengcongensis [You 2003]
- from genomic DNA in pGEM-T-Eeasy, in pET15b for expression with hexa-His tag in Escherichia coli B21 Star (DE3); Pyrococcus horikoshii [de Souza Dantas 2008]
- functional expression in Escherichia coli; Tritrichomonas suis [Sauve 2003]
- functional expression of the HPRT enzyme from a minigene encoding human HPRT driven by the chicken beta-actin promoter in enzyme-deficient MN9D cell lines, which restores HPRT activity and reverses the engrailed transcription factor, En1 and En2, overexpression of the mutant; Homo sapiens [Ceballos-Picot 2009]
- functional expression of wild-type and loop II-deletion mutant in Escherichia coli; Trypanosoma cruzi [Lee 2001]
- functional expression of wild-type and mutant T47K in an enzyme-deficient Escherichia coli strain; Tritrichomonas suis [Munagala 1998a]
- functional expression of wild-type enzyme and mutants in an enzyme-deficient Escherichia coli strain; Leishmania donovani, Tritrichomonas suis [Jardim 1997, Munagala 1998b, Shih 1998]
- functional overexpression of wild-type enzyme and expression of mutants in Escherichia coli; Giardia intestinalis [Page 1999]
- gene HGPRT, expression in Escherichia coli strain BL21(DE3); Homo sapiens [Kalra 2007]
- gene HGPRT, recombinant expression of N-terminally His6-tagged enzyme in Escherichia coli strain BL21(DE3). The His6 tag does not appear to affect the activity of the enzyme; Trypanosoma brucei brucei [Teran 2016]
- gene HGPRT, sequence comparisons of HGPRT isozymes of Schistosoma mansoni, recombinant expression of His-tagged enzyme SmHGPRT1 in Escherichia coli strain Lemo21(DE3); Schistosoma mansoni [Romanello 2019]
- gene HGPRTase, recombinant expression of His6-tagged enzyme and of nontagged enzyme in Escherichia coli strain BL21(DE3); Trypanosoma cruzi [Valsecchi 2016]
- gene HPRT, determination of the mutagenic potential of succinyl-acetone by determining the frequencies of somatic mutations in the HPRT reporter gene, overview; Homo sapiens [Zheng 2006]
- gene HPRT, DNA and amino acid sequence determination; Homo sapiens [Wu 2007]
- gene HPRT, DNA sequence determination, expression analysis under different radiation conditions, overview; Homo sapiens [Kumar 2006]
- gene hprt, sequencing of wild-type and mutant enzymes; Homo sapiens [Ea 2009]
- gene HPRT1; Homo sapiens [Yamada 2008]
- gene HPRT1, construction of expression vectors for recombinant expression of HPRT1, recombinant expression of GFP-tagged enzyme in HEK-293 cells on the outside of the plasma membrane, connected via the glycosyl-phosphatidylinositol, GPI, anchor on the cell surface, fluorescence analysis, method, overview; Homo sapiens [Nguyen 2020]
- gene HXGPRT, two isozymes, genetic organization, expression analysis of two alternative-splicing-derived isozymes, which differ in the presence or absence of a 49-amino acid insertion, specified by a single differentially spliced exon, but exhibit similar temporal expression patterns, isozyme expression in parasites lacking the endogenous hxgprt gene, expression of isozyme I in the cytosol and of isozyme II inthe inner membrane complex in enzyme-deficient parasites, co-expression of both isoforms results in the formation of heterooligomers, which distribute between the cytosol and IMC; Toxoplasma gondii [Chaudhary 2005]
- gene PF3D7_1012400, recombinant expression of His6-tagged enzyme in Escherichia coli strain BL21(DE3); Plasmodium falciparum [Opoku 2019]
- gene PF3D7_1012400, recombinant expression of N-terminally His6-tagged enzyme in Escherichia coli strain BL21-AI; Plasmodium falciparum [Ducati 2017]
- HGPRT, DNA and amino acid sequence determination and analysis, expression in Escherichia coli strain BL21 (DE3); Mycobacterium tuberculosis [Biazus 2009]
- HPRT mutations, TCR gene rearrangements, and HTLV-1 integration sites define in vivo T-cell clonal lineages, overview, establishing of HPRT mutant mass cultures; Homo sapiens [Allegretta 2005]
- mouse neuroblastoma hypoxanthine-guanine phosphoribosyltransferase cDNA clone; Schistosoma mansoni [Dovey 1986]
- overexpression in an enzyme-deficient Escherichia coli strain; Plasmodium falciparum [Keough 1999]
- overexpression in Escherichia coli; Homo sapiens [Keough 1999, Sujay Subbayya 2000]
- overexpression of the chimeric mutant enzyme in Escherichia coli strain Su609; Homo sapiens, Plasmodium falciparum [Gayathri 2008]
- recombinant expression of HPRT in Escherichia coli strain C3030/pER; Thermus thermophilus [Fateev 2018]
- recombinant expression of wild-type and mutant enzymes in Escherichia coli strain Sphi609; Plasmodium falciparum [Roy 2016]
- sequence comparisons, recombinant expression of N-terminally His6-tagged enzyme with a thrombin cleavage site in Escherichia coli strain BL21(DE3); Zobellia galactanivorans [Acosta 2020]
- wild-type and mutant enzymes from lymphocytes treated or not treated with myosmine; Homo sapiens [Havla 2009]

Purification:
- 2 methods; Gallus gallus, Homo sapiens [Veres 1985, Muench 1977]
- 3 isoenzymes; Homo sapiens [Arnold 1971]
- from brain and liver; Cricetulus griseus [Olsen 1974]
- from erythrocytes and from brain; Homo sapiens [Olsen 1978]
- native enzyme by anion exchange and cation exchange chromatographies and affinity chromatography on immobilized Reactive Red 120, method development, overview, recombinant His-tagged enzyme from Escherichia coli strain BL21(DE3) by nickel affinity chromatography; Plasmodium falciparum [Mbewe 2007]
- Ni-NTA column chromatography and Superdex 200 gel filtration; Legionella pneumophila [Zhang 2016]
- partial; Bos taurus [Lukens 1957]
- recombinant chimeric mutant enzyme from Escherichia coli strain Su609 by anion exchange chromatography; Homo sapiens, Plasmodium falciparum [Gayathri 2008]
- recombinant enzyme; Homo sapiens, Toxoplasma gondii [Xu 1997, Heroux 2000]
- recombinant enzyme from Escherichia coli strain BL21 (DE3) 1-2fold to homogeneity by anion exchange chromatography, gel filtration, and hydrophobic interaction chromatography; Mycobacterium tuberculosis [Biazus 2009]
- recombinant enzyme from Escherichia coli, 16fold to homogeneity by ion exchange and adsorption chromatography, and gel filtration; Caldanaerobacter subterraneus subsp. tengcongensis [Chen 2003]
- recombinant from Escherichia coli; Leishmania donovani, Homo sapiens, Leishmania tarentolae, Tritrichomonas suis [Jardim 1997, Keough 1999, Monzani 2002, Sauve 2003]
- recombinant from Escherichia coli , large scale; Plasmodium falciparum [Keough 1999]
- recombinant His-tagged enzyme from Escherichia coli strain Lemo21(DE3) by cobalt affinity chromatography; Schistosoma mansoni [Romanello 2019]
- recombinant His6-tagged enzyme from Escherichia coli strain BL21(DE3) by nickel affinity chromatography and dialysis, recombinant nontagged enzyme from Escherichia coli by anion exchange chromatography, ammonium sulfate fractionation, dialysis, and gel filtration, both to over 95% purity; Trypanosoma cruzi [Valsecchi 2016]
- recombinant His6-tagged enzyme from Escherichia coli strain BL21(DE3) by nickel affinity xhromatography; Plasmodium falciparum [Opoku 2019]
- recombinant HPRT from Escherichia coli strain C3030/pER by hydrophobic interaction chromatography and ultrafiltration; Thermus thermophilus [Fateev 2018]
- recombinant N-terminally His6-tagged enzyme from Escherichia coli strain BL21(DE3) by nickel affinity chromatography and dialysis; Trypanosoma brucei brucei [Teran 2016]
- recombinant N-terminally His6-tagged enzyme from Escherichia coli strain BL21(DE3) by nickel affinity chromatography, tag cleavage through thrombin, and gel filtration; Zobellia galactanivorans [Acosta 2020]
- recombinant wild-type and mutant enzymes from Escherichia coli by GMP affinity and cation exchange chromatography; Trypanosoma cruzi [Butterworth 2004]
- recombinant wild-type and mutant enzymes from Escherichia coli strain DH5alpha by GMP affinity chromatography; Trypanosoma cruzi [Medrano 2003]
- recombinant wild-type and mutant from Escherichia coli; Leishmania donovani [Shih 1998]
- recombinant wild-type and mutant L44F from Escherichia coli; Plasmodium falciparum [Raman 2004]
- recombinant wild-type and mutant L44F from Escherichia coli, the enzyme shows very low activity; Plasmodium falciparum [Raman 2005]
- recombinant wild-type and mutants F36L, F36G, F36K from Escherichia coli; Homo sapiens [Raman 2004]
- recombinant wild-type enzyme and His-tagged mutant L160I enzyme from Escherichia coli, wild-type enzyme to homogeneity by ion exchange and adsorption chromatography, and gel filtration, mutant in a multistep procedure, overview; Caldanaerobacter subterraneus subsp. tengcongensis [You 2003]
- recombinant wild-type enzyme and loop II-deletion mutant from Escherichia coli; Trypanosoma cruzi [Lee 2001]
- recombinant wild-type enzyme and mutant/s from Escherichia coli; Tritrichomonas suis [Munagala 1998a, Munagala 1998b]
- recombinant wild-type enzyme and mutants from Escherichia coli; Giardia intestinalis [Page 1999]
- thermal treatment (1 h, 70°C), immobilized metal affinity chromatography with Hi-Trap nickel chelating column (pH 7.5, elution with 200 mM imidazole), cleavage of His-tag with thrombin followed by second IMAC; Pyrococcus horikoshii [de Souza Dantas 2008]

Renaturation:
- although the enzyme protein irreversibly aggregates during unfolding, oligomerization is reversible and can be modulated by low concentrations of urea; Trypanosoma cruzi [Valsecchi 2016]

Application:
- analysis (the branched bi-enzyme system with xanthine oxidase is an important biochemical system to evaluate the efficiency of the anticancer drug 6-mercaptopurine, overview); Homo sapiens [Kalra 2007]
- biotechnology (genetic tools for use in Clostridium thermocellum that allow creation of unmarked mutations while using a replicating plasmid. The strategy employs counter-selections developed from the native Clostridium thermocellum hpt gene and the Thermoanaerobacterium saccharolyticum tdk gene and is used to delete the genes for both lactate dehydrogenase (Ldh) and phosphotransacetylase (Pta)); Acetivibrio thermocellus [Argyros 2011]
- diagnostics (there is other evidence of salvage enzymes serving as diagnostic and prognostic biomarkers to diagnose and monitor cancer development in patient. Evaluation of enzymes, including HPRT, APRT, and DCK, as potential biomarkers for colorectal cancer (CRC). Colorectal cancer cell lines SW-480, SW-620, and HT-29 have statistically significant HPRT expression on the surface of the cells, while Colo-205 cells show no significant increase in the surface presence of HPRT. Analysis within malignant colon samples confirms the variable nature of HPRT surface localization within patients); Homo sapiens [Townsend 2018]
- drug development (hypoxanthine-guanine phosphoribosyltransferase is an excellent target for antimalarial drug discovery); Plasmodium falciparum [Keough 2018]
- drug development (structural differences between the Tbr and human enzymes suggest that selective inhibitors for the Tbr enzyme can be designed. Crystal structures of the enzyme in complex with GMP and IMP and with three acyclic nucleoside phosphonate (ANP) inhibitors are determined. Differences occur between the diphosphate binding loops in human HGPRT and TbrHGPRT); Trypanosoma brucei brucei [Teran 2016]
- drug development (the enzyme is a possible target for anti-parasite drug development); Trypanosoma cruzi [Valsecchi 2016]
- drug development (the enzyme is a target for antimalarial inhibitor design and development); Plasmodium falciparum [Keough 2009]
- drug development (the hypoxanthineguanine phosphoribosyltransferase (HGPRT) represents a potential target for specific inhibitor development); Mycolicibacterium smegmatis [Knejzlik 2020]
- medicine (potential target for antiparasitic chemotherapy); Schistosoma mansoni, Homo sapiens, Plasmodium falciparum, Toxoplasma gondii, Trypanosoma cruzi, Leishmania tarentolae [Yuan 1990, Xu 1997, Keough 1999, Heroux 2000, Lee 2001, Monzani 2002]
- medicine (prospective pharmacodynamic study to determine the effect of combination therapy for treatment of inflammatory bowel disease on the activity of hypoxanthine-guanine phosphoribosyltransferase, which activates of thiopurine prodrugs to thioguanine nucleotides. The activity of hypoxanthine-guanine phosphoribosyltransferase and thioguanine nucleotides concentrations was measured in red blood cells during thiopurine monotherapy and after 4 weeks of combination therapy. The activity of hypoxanthine-guanine phosphoribosyltransferase was also measured after 12 weeks of combination therapy. Combination therapy increases the activity of hypoxanthine-guanine phosphoribosyltransferase and subsequently thioguanine nucleotides concentrations); Homo sapiens [Seinen 2011]
- medicine (target for anti-trichomonial therapy); Tritrichomonas suis [Munagala 1998a, Munagala 1998b]
- medicine (target for antiparasite drug design); Tritrichomonas suis [Somoza 1996]
- medicine (the enzyme is an anti-malarial drug target); Homo sapiens, Plasmodium falciparum [Clinch 2013]
- medicine (the enzyme is an efficient antischistosomal chemotherapy target); Schistosoma mansoni [Romanello 2019]
- molecular biology (HPRT mutations in vivo in human T-lymphocytes are useful probes for mechanistic investigations, molecular analyses of isolated mutants reveal their underlying mutational changes as well as the T-cell receptor gene rearrangements present in the cells in question, overview); Homo sapiens [Allegretta 2005]
- molecular biology (the HPRT gene is used as reporter gene in HL-60 cells for investigation of the mutagenic potential of succinyl-acetone by determining the frequencies of somatic mutations in the HPRT reporter gene, overview); Homo sapiens [Zheng 2006]
- pharmacology (enzyme is a potential drug target in the treatment of parasite caused disease); Trypanosoma cruzi [Butterworth 2004]
- pharmacology (inhibitors of EcHPRT may fill a specific niche for the treatment of uropathogenic Escherichia coli infections); Escherichia coli [Eng 2016]
- pharmacology (the enzyme is a target for mechanism-based design of specific inhibitors); Trypanosoma cruzi [Wenck 2004]
- synthesis (a lactate dehydrogenase (Ldh) and phosphotransacetylase (Pta) deletion strain is evolved for 2,000 h, resulting in a stable strain with 40:1 ethanol selectivity and a 4.2-fold increase in ethanol yield over the wild-type strain. In a coculture of organic acid-deficient engineered strains of both Clostridium thermocellum and Thermoanaerobacterium saccharolyticum, fermentation of 92 g/liter Avicel results in 38 g/liter ethanol, with acetic and lactic acids below detection limits, in 146 h. engineering is based on a phosphoribosyl transferase (Hpt) deletion strain, which produces acetate, lactate, and ethanol in a ratio of 1.7:1.5:1.0, similar to the 2.1:1.9:1.0 ratio produced by the wild type. The Hpt/Ldh double mutant strain does not produce significant levels of lactate and has a 1.4:1.0 ratio of acetate to ethanol. Similarly, the Hpt/Pta double mutant strain does not produce acetate and has a 1.9:1.0 ratio of lactate to ethanol. The Hpt/Ldh/Pta triple mutant strain achieves ethanol selectivity of 40:1 relative to organic acids); Acetivibrio thermocellus [Argyros 2011]
- synthesis (potential of ZgHGPRT/AMPK as biocatalyst for the synthesis of nucleoside-50-mono-, di-, and triphosphates); Zobellia galactanivorans [Acosta 2020]

References:
[Lukens 1957] Lukens, L.N.; Herrington, K.A. Enzymic formation of 6-mercaptopurine ribotide (1957), Biochim. Biophys. Acta, 24, 432-433.
[Olsen 1978] Olsen, A.S.; Milman, G. Hypoxanthine phosphoribosyltransferase from Chinese hamster brain and human erythrocytes (1978), Methods Enzymol., 51, 543-549.
[Veres 1985] Veres, G.; Monostori, E.; Rasko, I. Purification and characterisation of chicken brain hypoxanthine-guanine phosphoribosyltransferase (1985), FEBS Lett., 184, 299-303.
[Arnold 1971] Arnold, W.J.; Kelley, W.N. Human hypoxanthine-guanine phosphoribosyltransferase. Purification and subunit structure (1971), J. Biol. Chem., 246, 7398-7404.
[Olsen 1974] Olsen, A.S.; Milman, G. Chinese hamster hypoxanthine-guanine phosphoribosyltransferase. Purification, structural, and catalytic properties (1974), J. Biol. Chem., 249, 4030-4037.
[Dovey 1986] Dovey, H.F.; McKerrow, J.H.; Aldritt, S.M.; Wang, C.C. Purification and characterization of hypoxanthine-guanine phosphoribosyltransferase from Schistosoma mansoni. A potential target for chemotherapy (1986), J. Biol. Chem., 261, 944-948.
[Yuan 1990] Yuan, L.; Craig, S.P.; McKerrow, J.H.; Wang, C.C. The hypoxanthine-guanine phosphoribosyltransferase of Schistosoma mansoni. Further characterization and gene expression in Escherichia coli (1990), J. Biol. Chem., 265, 13528-13532.
[Muench 1977] Muench, H.; Yoshida, A. Purification and characterization of human hypoxanthine/guanine phosphoribosyltransferase (1977), Eur. J. Biochem., 76, 107-112.
[Jardim 1997] Jardim, A.; Ullman, B. The conserved serine-tyrosine dipeptide in Leishmania donovani hypoxanthine-guanine phosphoribosyltransferase is essential for catalytic activity (1997), J. Biol. Chem., 272, 8967-8973.
[Xu 1997] Xu, Y.; Eads, J.; Sacchettini, J.C.; Grubmeyer, C. Kinetic mechanism of human hypoxanthine-guanine phosphoribosyltransferase: rapid phosphoribosyl transfer chemistry (1997), Biochemistry, 36, 3700-3712.
[Munagala 1998a] Munagala, N.R.; Chin, M.S.; Wang, C.C. Steady-state kinetics of the hypoxanthine-guanine-xanthine phosphoribosyltransferase from Tritrichomonas foetus: the role of threonine-47 (1998), Biochemistry, 37, 4045-4051.
[Munagala 1998b] Munagala, N.R.; Wang, C.C. Altering the purine specificity of hypoxanthine-guanine-xanthine phosphoribosyltransferase from Tritrichomonas foetus by structure-based point mutations in the enzyme protein (1998), Biochemistry, 37, 16612-16619.
[Shih 1998] Shih, S.; Hwang, H.Y.; Carter, D.; Stenberg, P.; Ullman, B. Localization and targeting of the Leishmania donovani hypoxanthine-guanine phosphoribosyltransferase to the glycosome (1998), J. Biol. Chem., 273, 1534-1541.
[Keough 1999] Keough, D.T.; Ng, A.L.; Winzor, D.J.; Emmerson, B.T.; de Jersey, J. Purification and characterization of Plasmodium falciparum hypoxanthine-guanine-xanthine phosphoribosyltransferase and comparison with the human enzyme (1999), Mol. Biochem. Parasitol., 98, 29-41.
[Page 1999] Page, J.P.; Munagala, N.R.; Wang, C.C. Point mutations in the guanine phosphoribosyltransferase from Giardia lamblia modulate pyrophosphate binding and enzyme catalysis (1999), Eur. J. Biochem., 259, 565-571.
[Sujay Subbayya 2000] Sujay Subbayya, I.N.; Sukumaran, S.; Shivashankar, K.; Balaram, H. Unusual substrate specificity of a chimeric hypoxanthine-guanine phosphoribosyltransferase containing segments from the Plasmodium falciparum and human enzymes (2000), Biochem. Biophys. Res. Commun., 272, 596-602.
[Heroux 2000] Heroux, A.; White, E.L.; Ross, L.J.; Kuzin, A.P.; Borhani, D.W. Substrate deformation in a hypoxanthine-guanine phosphoribosyltransferase ternary complex: the structural basis for catalysis (2000), Structure Fold. Des., 8, 1309-1318.
[Lee 2001] Lee, C.C.; Medrano, F.J.; Craig, S.P., 3rd; Eakin, A.E. Investigation of the functional role of active site loop II in a hypoxanthine phosphoribosyltransferase (2001), Biochim. Biophys. Acta, 1537, 63-70.
[Monzani 2002] Monzani, P.S.; Alfonzo, J.D.; Simpson, L.; Oliva, G.; Thiemann, O.H. Cloning, characterization and preliminary crystallographic analysis of Leishmania hypoxanthine-guanine phosphoribosyltransferase (2002), Biochim. Biophys. Acta, 1598, 3-9.
[Sauve 2003] Sauve, A.A.; Cahill, S.M.; Zech, S.G.; Basso, L.A.; Lewandowicz, A.; Santos, D.S.; Grubmeyer, C.; Evans, G.B.; Furneaux, R.H.; Tyler, P.C.; McDermott, A.; Girvin, M.E.; Schramm, V.L. Ionic States of Substrates and Transition State Analogues at the Catalytic Sites of N-Ribosyltransferases (2003), Biochemistry, 42, 5694-5705.
[Somoza 1996] Somoza, J.R.; Chin, M.S.; Wang, C.C.; Fletterick, R.J. Crystal structure of the hypoxanthine-guanine-xanthine phosphoribosyltransferase from the protozoan parasite Tritrichomonas foetus (1996), Biochemistry, 35, 7032-7040.
[You 2003] You, D.; Chen, Q.; Liang, Y.; An, J.; Li, R.; Gu, X.; Luo, M.; Su, X.D. Protein preparation, crystallization and preliminary X-ray crystallographic studies of a thermostable hypoxanthine-guanine phosphoribosyltransferase from Thermoanaerobacter tengcongensis (2003), Acta Crystallogr. Sect. D, 59, 1863-1865.
[Raman 2004] Raman, J.; Sumathy, K.; Anand, R.P.; Balaram, H. A non-active site mutation in human hypoxanthine guanine phosphoribosyltransferase expands substrate specificity (2004), Arch. Biochem. Biophys., 427, 116-122.
[Medrano 2003] Medrano, F.J.; Wenck, M.A.; Eakin, A.E.; Craig, S.P., 3rd Functional roles for amino acids in active site loop II of a hypoxanthine phosphoribosyltransferase (2003), Biochim. Biophys. Acta, 1650, 105-116.
[Butterworth 2004] Butterworth, A.C.; Medrano, F.J.; Eakin, A.E.; Craig, S.P., 3rd Saturation mutagenesis, complement selection, and steady-state kinetic studies illuminate the roles of invariant residues in active site loop I of the hypoxanthine phosphoribosyltransferase from Trypanosoma cruzi (2004), Biochim. Biophys. Acta, 1699, 87-94.
[Wenck 2004] Wenck, M.A.; Medrano, F.J.; Eakin, A.E.; Craig, S.P. Steady-state kinetics of the hypoxanthine phosphoribosyltransferase from Trypanosoma cruzi (2004), Biochim. Biophys. Acta, 1700, 11-18.
[Raman 2005] Raman, J.; Ashok, C.S.; Subbayya, S.I.; Anand, R.P.; Selvi, S.T.; Balaram, H. Plasmodium falciparum hypoxanthine guanine phosphoribosyltransferase. Stability studies on the product-activated enzyme (2005), FEBS J., 272, 1900-1911.
[Chen 2003] Chen, Q.; You, D.; Hu, M.; Gu, X.; Luo, M.; Lu, S. Cloning, purification, and characterization of thermostable hypoxanthine-guanine phosphoribosyltransferase from Thermoanaerobacter tengcongensis (2003), Protein Expr. Purif., 32, 239-245.
[Zheng 2006] Zheng, K.C.; Yalowich, J.C.; Kagan, V.E.; Keohavong, P. Increased mutant frequencies in the HPRT gene locus of leukemia HL-60 cells treated with succinylacetone (2006), Cell Biol. Toxicol., 22, 361-370.
[Allegretta 2005] Allegretta, M.; Ardell, S.K.; Sullivan, L.M.; Jacobson, S.; Mortreux, F.; Wattel, E.; Albertini, R.J. HPRT mutations, TCR gene rearrangements, and HTLV-1 integration sites define in vivo T-cell clonal lineages (2005), Environ. Mol. Mutagen., 45, 326-337.
[Chaudhary 2005] Chaudhary, K.; Donald, R.G.; Nishi, M.; Carter, D.; Ullman, B.; Roos, D.S. Differential localization of alternatively spliced hypoxanthine-xanthine-guanine phosphoribosyltransferase isoforms in Toxoplasma gondii (2005), J. Biol. Chem., 280, 22053-22059.
[Kalra 2007] Kalra, S.; Paul, M.K.; Balaram, H.; Mukhopadhyay, A.K. Application of HPLC to study the kinetics of a branched bi-enzyme system consisting of hypoxanthine-guanine phosphoribosyltransferase and xanthine oxidase - an important biochemical system to evaluate the efficiency of the anticancer drug 6-mercaptopurine (2007), J. Chromatogr. B, 850, 7-14.
[Wu 2007] Wu, C.H.; Lai, H.M.; Yang, M.C.; Liaw, C.C.; Chang, S.J.; Ko, Y.C.; Chen, C.J. Identification of a new single-nucleotide mutation on the hypoxanthine-guanine phosphoribosyltransferase gene from 983 cases with gout in Taiwan (2007), J. Rheumatol., 34, 794-797.
[Mbewe 2007] Mbewe, B.; Chibale, K.; McIntosh, D.B. Purification of human malaria parasite hypoxanthine guanine xanthine phosphoribosyltransferase (HGXPRT) using immobilized Reactive Red 120 (2007), Protein Expr. Purif., 52, 153-158.
[Kumar 2006] Kumar, P.R.; Mohankumar, M.N.; Hamza, V.Z.; Jeevanram, R.K. Dose-rate effect on the induction of HPRT mutants in human G0 lymphocytes exposed in vitro to gamma radiation (2006), Radiat. Res., 165, 43-50.
[de Souza Dantas 2008] de Souza Dantas, D.; Ramos Dos Santos, C.; Guimaraes Pereira, G.A.; Medrano, F.J. Biochemical and structural characterization of the hypoxanthine-guanine-xanthine phosphoribosyltransferase from Pyrococcus horikoshii (2008), Biochim. Biophys. Acta, 1784, 953-960.
[Ea 2009] Ea, H.K.; Bardin, T.; Jinnah, H.A.; Aral, B.; Liote, F.; Ceballos-Picot, I. Severe gouty arthritis and mild neurologic symptoms due to F199C, a newly identified variant of the hypoxanthine guanine phosphoribosyltransferase (2009), Arthritis Rheum., 60, 2201-2204.
[Havla 2009] Havla, J.B.; Hill, C.E.; Abdel-Rahman, S.Z.; Richter, E. Evaluation of the mutagenic effects of myosmine in human lymphocytes using the HPRT gene mutation assay (2009), Food Chem. Toxicol., 47, 237-241.
[Ceballos-Picot 2009] Ceballos-Picot, I.; Mockel, L.; Potier, M.C.; Dauphinot, L.; Shirley, T.L.; Torero-Ibad, R.; Fuchs, J.; Jinnah, H.A. Hypoxanthine-guanine phosphoribosyl transferase regulates early developmental programming of dopamine neurons: implications for Lesch-Nyhan disease pathogenesis (2009), Hum. Mol. Genet., 18, 2317-2327.
[Keough 2009] Keough, D.T.; Hockova, D.; Holy, A.; Naesens, L.M.; Skinner-Adams, T.S.; Jersey, J.; Guddat, L.W. Inhibition of hypoxanthine-guanine phosphoribosyltransferase by acyclic nucleoside phosphonates: a new class of antimalarial therapeutics (2009), J. Med. Chem., 52, 4391-4399.
[Yamada 2008] Yamada, Y.; Nomura, N.; Yamada, K.; Wakamatsu, N.; Kaneko, K.; Fujimori, S. Molecular analysis of hypoxanthine guanine phosphoribosyltransferase (HPRT) deficiencies: novel mutations and the spectrum of Japanese mutations (2008), Nucleosides Nucleotides Nucleic Acids, 27, 570-574.
[Biazus 2009] Biazus, G.; Schneider, C.Z.; Palma, M.S.; Basso, L.A.; Santos, D.S. Hypoxanthine-guanine phosphoribosyltransferase from Mycobacterium tuberculosis H37Rv: cloning, expression, and biochemical characterization (2009), Protein Expr. Purif., 66, 185-190.
[Gayathri 2008] Gayathri, P.; Sujay Subbayya, I.; Ashok, C.; Senthamizh Selvi, T.; Balaram, H.; Murthy, M. Crystal structure of a chimera of human and Plasmodium falciparum hypoxanthine guanine phosphoribosyltransferases provides insights into oligomerization (2008), Proteins, 73, 1010-1020.
[Gogia 2011] Gogia, S.; Balaram, H.; Puranik, M. Hypoxanthine guanine phosphoribosyltransferase distorts the purine ring of nucleotide substrates and perturbs the pKa of bound xanthosine monophosphate (2011), Biochemistry, 50, 4184-4193.
[Seinen 2011] Seinen, M.; De Boer, N.; Smid, K.; Van Asseldonk, D.; Bouma, G.; Van Bodegraven, A.; Peters, G. Allopurinol enhances the activity of hypoxanthine-guanine phosphoribosyltransferase in inflammatory bowel disease patients during low-dose thiopurine therapy: Preliminary data of an ongoing series (2011), Nucleosides Nucleotides Nucleic Acids, 30, 1085-1090.
[Hansen 2014] Hansen, M.R.; Jensen, K.S.; Rasmussen, M.S.; Christoffersen, S.; Kadziola, A.; Jensen, K.F. Specificities and pH profiles of adenine and hypoxanthine-guanine-xanthine phosphoribosyltransferases (nucleotide synthases) of the thermoacidophile archaeon Sulfolobus solfataricus (2014), Extremophiles, 18, 179-187.
[Argyros 2011] Argyros, D.A.; Tripathi, S.A.; Barrett, T.F.; Rogers, S.R.; Feinberg, L.F.; Olson, D.G.; Foden, J.M.; Miller, B.B.; Lynd, L.R.; Hogsett, D.A.; Caiazza, N.C. High ethanol titers from cellulose by using metabolically engineered thermophilic, anaerobic microbes (2011), Appl. Environ. Microbiol., 77, 8288-8294.
[Clinch 2013] Clinch, K.; Crump, D.R.; Evans, G.B.; Hazleton, K.Z.; Mason, J.M.; Schramm, V.L.; Tyler, P.C. Acyclic phosph(on)ate inhibitors of Plasmodium falciparum hypoxanthine-guanine-xanthine phosphoribosyltransferase (2013), Bioorg. Med. Chem., 21, 5629-5646.
[Zhang 2016] Zhang, N.; Gong, X.; Lu, M.; Chen, X.; Qin, X.; Ge, H. Crystal structures of Apo and GMP bound hypoxanthine-guanine phosphoribosyltransferase from Legionella pneumophila and the implications in gouty arthritis (2016), J. Struct. Biol., 194, 311-316.
[Roy 2015b] Roy, S.; Karmakar, T.; Prahlada Rao, V.S.; Nagappa, L.K.; Balasubramanian, S.; Balaram, H. Slow ligand-induced conformational switch increases the catalytic rate in Plasmodium falciparum hypoxanthine guanine xanthine phosphoribosyltransferase (2015), Mol. Biosyst., 11, 1410-1424.
[Keough 2018] Keough, D.T.; Rejman, D.; Pohl, R.; Zbornikova, E.; Hockova, D.; Croll, T.; Edstein, M.D.; Birrell, G.W.; Chavchich, M.; Naesens, L.M.J.; Pierens, G.K.; Brereton, I.M.; Guddat, L.W. Design of Plasmodium vivax hypoxanthine-guanine phosphoribosyltransferase inhibitors as potential antimalarial therapeutics (2018), ACS Chem. Biol., 13, 82-90 .
[Fateev 2018] Fateev, I.V.; Sinitsina, E.V.; Bikanasova, A.U.; Kostromina, M.A.; Tuzova, E.S.; Esipova, L.V.; Muravyova, T.I.; Kayushin, A.L.; Konstantinova, I.D.; Esipov, R.S. Thermophilic phosphoribosyltransferases Thermus thermophilus HB27 in nucleotide synthesis (2018), Beilstein J. Org. Chem., 14, 3098-3105 .
[Ducati 2017] Ducati, R.G.; Firestone, R.S.; Schramm, V.L. Kinetic isotope effects and transition state structure for hypoxanthine-guanine-xanthine phosphoribosyltransferase from Plasmodium falciparum (2017), Biochemistry, 56, 6368-6376 .
[Valsecchi 2016] Valsecchi, W.M.; Cousido-Siah, A.; Defelipe, L.A.; Mitschler, A.; Podjarny, A.; Santos, J.; Delfino, J.M. The role of the C-terminal region on the oligomeric state and enzymatic activity of Trypanosoma cruzi hypoxanthine phosphoribosyl transferase (2016), Biochim. Biophys. Acta, 1864, 655-666 .
[Opoku 2019] Opoku, F.; Govender, P.P.; Pooe, O.J.; Simelane, M.B.C. Evaluating iso-mukaadial acetate and ursolic acid acetate as Plasmodium falciparum hypoxanthine-guanine-xanthine phosphoribosyltransferase inhibitors (2019), Biomolecules, 9, 861 .
[Eng 2016] Eng, W.; Hockova, D.; Spacek, P.; Baszczynski, O.; Janeba, Z.; Naesens, L.; Keough, D.; Guddat, L. Crystal structures of acyclic nucleoside phosphonates in complex with Escherichia coli hypoxanthine phosphoribosyltransferase (2016), ChemistrySelect, 1, 6267-6276 .
[Acosta 2020] Acosta, J.; Del Arco, J.; Del Pozo, M.L.; Herrera-Tapias, B.; Clemente-Suarez, V.J.; Berenguer, J.; Hidalgo, A.; Fernandez-Lucas, J. Hypoxanthine-guanine phosphoribosyltransferase/adenylate kinase from Zobellia galactanivorans a bifunctional catalyst for the synthesis of nucleoside-5-mono-, di- and triphosphates (2020), Front. Bioeng. Biotechnol., 8, 677 .
[Knejzlik 2020] Knejzlik, Z.; Herkommerova, K.; Hockova, D.; Pichova, I. Hypoxanthine-guanine phosphoribosyltransferase is dispensable for Mycobacterium smegmatis viability (2020), J. Bacteriol., 202, e00710-19 .
[Romanello 2019] Romanello, L.; Zeraik, A.E.; de Freitas Fernandes, A.; Torini, J.R.; Bird, L.E.; Nettleship, J.E.; Rada, H.; Reddivari, Y.; Owens, R.J.; Serrao, V.H.B.; DeMarco, R.; Brandao-Neto, J.; Pereira, H.D. In vitro and in vivo characterization of the multiple isoforms of Schistosoma mansoni hypoxanthine-guanine phosphoribosyltransferases (2019), Mol. Biochem. Parasitol., 229, 24-34 .
[Townsend 2018] Townsend, M.H.; Felsted, A.M.; Burrup, W.; Robison, R.A.; O'Neill, K.L. Examination of hypoxanthine guanine phosphoribosyltransferase as a biomarker for colorectal cancer patients (2018), Mol. Cell. Oncol., 5, e1481810 .
[Nguyen 2020] Nguyen, K.V.; Naviaux, R.K.; Nyhan, W.L. Lesch-Nyhan disease I. Construction of expression vectors for hypoxanthine-guanine phosphoribosyltransferase (HGprt) enzyme and amyloid precursor protein (APP) (2020), Nucleosides Nucleotides Nucleic Acids, 39, 905-922 .
[Roy 2016] Roy, S.; Karmakar, T.; Nagappa, L.K.; Prahlada Rao, V.S.; Balasubramanian, S.; Balaram, H. Role of W181 in modulating kinetic properties of Plasmodium falciparum hypoxanthine guanine xanthine phosphoribosyltransferase (2016), Proteins, 84, 1658-1669 .
[Teran 2016] Teran, D.; Hockova, D.; Cesnek, M.; Zikova, A.; Naesens, L.; Keough, D.T.; Guddat, L.W. Crystal structures and inhibition of Trypanosoma brucei hypoxanthine-guanine phosphoribosyltransferase (2016), Sci. Rep., 6, 35894 .